Tpst1: innate immunity interactions
Curated in InnateDB. Organism: Mus musculus.

- Irf8 interacts with Tpst1 (physical association; Tpst1 dna). chromatin immunoprecipitation array, macrophage, ascites, PMID 21731497